Pathway figure: A) Compensatory over-activation of signal transduction pathways induced by dual PI3K/mTOR inhibitors
Paper: Suppression of feedback loops mediated by PI3K/mTOR induces multiple over-activation of compensatory pathways: an unintended consequence leading to drug resistance. Enrique Rozengurt, et al. Mol Cancer Ther. ;13(11):2477-2488. PMC4222988, F3
Possible Homo sapiens genes, matched automatically to the figure's text: EGF, INS, GRB2, IRS1, IRS2, PAK1, GRB10, PTEN, PDK1, TSC2, TSC1, RHEB, INSR, GAB1

Caption: A) Compensatory over-activation of signal transduction pathways induced by dual PI3K/mTOR inhibitors. Dual PI3K/mTOR inhibitors disable feedback loops 1, 2, 3, 4, 5, 6 and 10. Acute exposure of a variety of cell types to dual PI3K/mTOR inhibitors induced over-activation of MEK/ERK pathway via a PI3K-independent pathway, probably involving Grb2/SOS-mediated Ras activation as a result of tyrosine kinase receptor and/or IRS activation. Chronic exposure to these agents also promotes FOXO-mediated expression of tyrosine kinase receptors and adaptors. B) Compensatory over-activation of signal transduction pathways induced by MEK inhibitors. These inhibitors disable feedback loops 7, 8 and 9 leading to Ras/Raf and PI3K/Akt over-activation. See text for detailed description. Inhibitory connections are in red. Stimulatory connections are in green. Pathways activated by suppression of negative feedback loops are highlighted in yellow.
